Organism: Homo sapiens

Subunits
RAC-beta serine/threonine-protein kinase (AKT2, UniProt P31751), EC 2.7.11.1. General protein kinase capable of phosphorylating several known proteins
Putative E3 ubiquitin-protein ligase SH3RF1 (SH3RF1, UniProt Q7Z6J0), EC 6.3.2.-. Might act as an E3 ubiquitin-protein ligase, or as part of E3 complex, which accepts ubiquitin from specific E2 ubiquitin- conjugating enzymes such as UBE2D1 or UBE2N and then transfers it to substrates. In the absence of an external substrate, it can catalyze self-ubiquitination

Enzyme or complex: POSH-AKT2 complex